Organism: Rattus norvegicus
Source: CORUM 5.0

Subunits:
1. Ptf1a
2. Rbpj
3. Tcf12

Complex: PTF1 complex (Ptf1a, Tcf12, Rbpj)